Organism: Pseudomonas aeruginosa PAO1
Location: Cytoplasmic
General function: response to stress, protein folding
Specific function: unfolded protein binding, ATP binding

## Gene Ontology
Function: unfolded protein binding; ATP binding
Process: response to stress; protein folding

Protein: probable heat shock protein (hsp90 family) (PA1068)